ghrelin
Type: peptide

Targets:
- ghrelin receptor [GHSR] (agonist, full agonist; pKi 7.8-8.1; human; PMID 11314756)
- ghrelin receptor [GHSR] (agonist, full agonist; pEC50 8.1; human; PMID 29233536)
- ghrelin receptor [GHSR] (agonist, full agonist; pEC50 9.5; human; IP3 accumulation; PMID 12907757, 21402696)
- ghrelin receptor [GHSR] (agonist, full agonist; pKd 8.6-9.4; human; PMID 12907757, 15905359)
- ghrelin receptor [GHSR] (agonist, full agonist; pEC50 7.2-7.5; human; calcium release; PMID 15905359, 10628755)